Junctophilin;StructuralAndAdhesion
Organism: Homo sapiens
Source: Almen2009, classes

Members (3):
- JPH1, JPH2, JPH3